Pathway figure: Analysis of the WRKY target genes in the biosynthetic pathway of ethylene, L-Ascorbate and trehalose
Paper: A Genome-Wide Identification of the WRKY Family Genes and a Survey of Potential WRKY Target Genes in Dendrobium officinale. Chunmei He, et al. Sci Rep. 2017;7:9200. PMC5569039, F8
Text mining of the figure suggests these Homo sapiens genes: NT5C2, ACACA, ACACB

Caption: Analysis of the WRKY target genes in the biosynthetic pathway of ethylene, L-Ascorbate and trehalose. (A) One gene encoding ACC synthase (ACS) and two genes encoding ACC oxidases (ACO) contained multiple W-box elements in their 1-k upstream regulatory regions. SAM, S-adenoysl-methionine; ACC 1-aminocyclopropane-1-carboxylic acid. (B) Visualization of WRKY target genes in the L-Ascorbate pathway. GMP, GDP-Man pyrophosphorylase; GME, GDP-Man-3,5-epimerase. (C) One gene encoding trehalose-6-phosphate synthase (TPS) has three W-box elements in its 1-k upstream regulatory region.
